Reaction: 6'-beta-hydroxy simvastatin lactone + H2O = 6'-beta-hydroxy simvastatin acid
Mass and charge balanced.
Compounds:
- 6'-beta-hydroxy simvastatin lactone (MNXM744467; biggM:6hsmv), C25H38O6, charge 0, SMILES CCC(C)(C)C(=O)OC1CC(C)(O)C=C2C=CC(C)C(CCC3CC(O)CC(=O)O3)C21
- H2O (WATER; mnx:WATER), H2O, charge 0, SMILES [H]O[H]
- 6'-beta-hydroxy simvastatin acid (MNXM744468; biggM:6hsmvacid), C25H40O7, charge 0, SMILES CCC(C)(C)C(=O)OC1CC(C)(O)C=C2C=CC(C)C(CCC(O)CC(O)CC(=O)O)C21

The same reaction in each source database:
- BiGG: H+ + 6'-beta-hydroxy simvastatin acid = H2O H2O + 6'-beta-hydroxy simvastatin lactone
- VMH: Water + 6-beta-hydroxy simvastatin lactone => h + 6-beta-hydroxy simvastatin acid

Names: Conversion of 6-beta-hydroxy simvastatin lactone to acid form

Source identifiers: BiGG 6HSMVACIDhep, VMH 6HSMVACIDhep
MetaNetX MNXR154096
